Regulon: PaaR regulon
Species: Cellulophaga sp. MED134
Database: RegPrecise 3
Biological process: Phenylacetic acid degradation
Effector: Phenylacetyl-CoA
Regulator family: TetR
Regulator locus tag: MED134_11661
Regulog: PaaR - Flavobacteria
Regulator type: Transcription factor
Regulation mode: repressor
Size: 12 genes in 1 operons
Method: comparative genomics reconstruction; positions are relative to the first gene's start codon

Regulated operons:
- paaE-paaA-paaB-paaC-paaD-paaG-paaH-paaY-paaJ-MED134_11711-paaZ-paaF. Site: TTAACTAACAATCGTTAG at -42 (score 5.5). Genes: paaE (MED134_11666): Probable phenylacetic acid degradation NADH oxidoreductase paaE (EC 1.-.-.; paaA (MED134_11671): Phenylacetate-CoA oxygenase, PaaA subunit; paaB (MED134_11676): Phenylacetate-CoA oxygenase, PaaB subunit; paaC (MED134_11681): Phenylacetate-CoA oxygenase, PaaC subunit; paaD (MED134_11686): Phenylacetate-CoA oxygenase, PaaD subunit; paaG (MED134_11691): Enoyl-CoA hydratase (EC 4.2.1.17); paaH (MED134_11696): 3-hydroxybutyryl-CoA dehydrogenase (EC 1.1.1.157); paaY (MED134_11701): thioesterase superfamily protein; paaJ (MED134_11706): Beta-ketoadipyl CoA thiolase (EC 2.3.1.-); MED134_11711: Probable short-chain dehydrogenase; paaZ (MED134_11716): Aldehyde dehydrogenase (EC 1.2.1.3), PaaZ; paaF (MED134_11721): Enoyl-CoA hydratase (EC 4.2.1.17).
